MNXR131119: 1-acylglycerophosphocholine O-acyltransferase

Reaction: 1-Palmitoylglycerophosphocholine + (9Z)-hexadecenoyl-CoA = H(+) + CoA + 1-hexadecanoyl-2-(9Z-hexadecenoyl)-sn-glycero-3-phosphocholine
Mass and charge balanced.
Compounds:
- 1-Palmitoylglycerophosphocholine (MNXM1107743; keggC:C04102), C24H51NO7P, charge 1, SMILES CCCCCCCCCCCCCCCC(=O)OCC(O)COP(=O)(O)OCC[N+](C)(C)C
- (9Z)-hexadecenoyl-CoA (MNXM1364251; chebi:61540), C37H60N7O17P3S, charge -4, SMILES CCCCCC/C=C\CCCCCCCC(=O)SCCNC(=O)CCNC(=O)[C@H](O)C(C)(C)COP(=O)([O-])OP(=O)([O-])OC[C@H]1O[C@@H](N2C=NC3=C2N=CN=C3N)[C@H](O)[C@@H]1OP(=O)([O-])[O-]
- H(+) (MNXM1; mnx:PROTON), H, charge 1, SMILES [H+]
- CoA (MNXM727276; chebi:57287), C21H32N7O16P3S, charge -4, SMILES CC(C)(COP(=O)([O-])OP(=O)([O-])OC[C@H]1O[C@@H](N2C=NC3=C2N=CN=C3N)[C@H](O)[C@@H]1OP(=O)([O-])[O-])[C@@H](O)C(=O)NCCC(=O)NCCS
- 1-hexadecanoyl-2-(9Z-hexadecenoyl)-sn-glycero-3-phosphocholine (MNXM739491; chebi:74000), C40H78NO8P, charge 0, SMILES CCCCCC/C=C\CCCCCCCC(=O)O[C@H](COC(=O)CCCCCCCCCCCCCCC)COP(=O)([O-])OCC[N+](C)(C)C
EC numbers: 2.3.1.23 (1-acylglycerophosphocholine O-acyltransferase)

The same reaction in each source database:
- SABIO-RK 12157: Palmitoleoyl-CoA + Palmitoyllysophosphatidylcholine = Coenzyme A + 1-Palmitoyl-2-palmitoleoyl-sn-glycero-3-phosphocholine
